Target: RTP Type M
Class: catalytic receptor
Family: Receptor tyrosine phosphatase (RTP) family
Genes: human PTPRM; mouse Ptprm; rat Ptprm

Ligands:
- compound 8a [PMID: 23713581] (inhibitor, inhibition; pIC50 5.2; human; PMID 23713581)